MNXR134654: reaction in the MetaNetX namespace

Reaction: malonyl-CoA (MNXM1106093) + methylmalonyl-CoA (MNXM1107905) + propanoyl-CoA (MNXM1364266) = 10-deoxymethynolide (MNXM1363837) + CO2 (MNXM13) + CoA (MNXM727276)
Not balanced or not checked.
Compounds:
- malonyl-CoA (MNXM1106093; chebi:57384), C24H33N7O19P3S, charge -5, SMILES CC(C)(COP(=O)([O-])OP(=O)([O-])OC[C@H]1O[C@@H](N2C=NC3=C2N=CN=C3N)[C@H](O)[C@@H]1OP(=O)([O-])[O-])[C@@H](O)C(=O)NCCC(=O)NCCSC(=O)CC(=O)[O-]
- methylmalonyl-CoA (MNXM1107905; chebi:59916), C25H35N7O19P3S, charge -5, SMILES CC(C(=O)[O-])C(=O)SCCNC(=O)CCNC(=O)[C@H](O)C(C)(C)COP(=O)([O-])OP(=O)([O-])OC[C@H]1O[C@@H](N2C=NC3=C2N=CN=C3N)[C@H](O)[C@@H]1OP(=O)([O-])[O-]
- propanoyl-CoA (MNXM1364266; chebi:57392), C24H36N7O17P3S, charge -4, SMILES CCC(=O)SCCNC(=O)CCNC(=O)[C@H](O)C(C)(C)COP(=O)([O-])OP(=O)([O-])OC[C@H]1O[C@@H](N2C=NC3=C2N=CN=C3N)[C@H](O)[C@@H]1OP(=O)([O-])[O-]
- 10-deoxymethynolide (MNXM1363837; chebi:29461), C17H28O4, charge 0, SMILES CC[C@H]1OC(=O)[C@H](C)[C@@H](O)[C@@H](C)C[C@@H](C)C(=O)/C=C/[C@H]1C
- CO2 (MNXM13; chebi:16526), CO2, charge 0, SMILES O=C=O
- CoA (MNXM727276; chebi:57287), C21H32N7O16P3S, charge -4, SMILES CC(C)(COP(=O)([O-])OP(=O)([O-])OC[C@H]1O[C@@H](N2C=NC3=C2N=CN=C3N)[C@H](O)[C@@H]1OP(=O)([O-])[O-])[C@@H](O)C(=O)NCCC(=O)NCCS

The same reaction in each source database:
- ModelSEED rxn04319: Malonyl-CoA + Propionyl-CoA + Methylmalonyl-CoA = CoA + CO2 + 10-Deoxymethynolide
